Relations of Homo sapiens VRK3 in HumanCyc, through Pathway Commons
Pathway Commons derived these pairs by rule from the database's reactions. Any PMIDs belong to those reactions, and may not test the pair.

VRK3 catalyses a step that follows the step catalysed by OGA [PMID 11788610].